A KEGG ortholog group

Functional classification:
- KEGG Orthology (KO) > Not Included in Pathway or Brite > Unclassified: genetic information processing > Protein processing

This ortholog is urease accessory protein.
KEGG ortholog K03190
Symbol: ureD, ureH

Genes in model organisms:
- Arabidopsis thaliana (thale cress): URED
- Schizosaccharomyces pombe (fission yeast): ure4
- Mycobacterium tuberculosis H37Rv: ureD
- Pseudomonas aeruginosa PAO1: ureD
- Synechocystis sp. PCC 6803: ureD

Cross-references:
- COG: COG0829

References:
- McMillan DJ et al. Characterisation of the urease gene cluster in Bordetella bronchiseptica. Gene 208:243-51 (1998) PMID:9524276
- Kim JK et al. The UreEF fusion protein provides a soluble and functional form of the UreF urease accessory protein. J Bacteriol 188:8413-20 (2006) doi:10.1128/JB.01265-06
